ADH6 (Homo sapiens): relations recorded in KEGG
These relations were computed from reaction records, so a cited paper may support only one of the underlying steps.

ADH6 catalyses a step that follows the step catalysed by DERA; LDHD.
ADH6 catalyses a step that precedes the step catalysed by DERA; LDHD.